Fig. 2.  Two signals are required for NLRP3 inflammasome activation
Importance of NLRP3 Inflammasome in Abdominal Aortic Aneurysms. Jinyun Shi, et al. J Atheroscler Thromb. 2021 May 1;28(5):454-466. PMC8193780, F2

Signaling pathway. Signal 1: Toll-like receptors (TLRs) bind their cognate ligands such as lipopolysaccharides (LPS), trigger NF-κB signaling pathway, and ultimately lead to the expression of pro-IL-18, pro-IL-1β, and NLRP3 protein. Signal 2: DAMP (damage-associated molecular patterns) and PAMPs (pathogen-associated molecular patterns) are recognized by NLRP3, causing NLRP3-ASC-pro-caspase-1 inflammasome assembly and activation, which convert inactive caspase 1 to active caspase 1 and subsequently cleaves pro-IL-18 or pro-IL-1β to corresponding active form.

Automatic matches of the figure's words to Homo sapiens gene names (unchecked): IRF6, TLR1, TLR2, TLR3, TLR4, TLR5, TLR6, TLR7, TLR8, TLR9, TLR10, NLRP3, ADM, YME1L1, IL13, IL18
